Organism: Myxococcus xanthus (strain DK1622)

Sub-pathway: CoA from (R)-pantothenate
Step 1 of 5: Pantothenate kinase, gene coaA (MXAN_2325), UniProt Q1D9X8, EC 2.7.1.33
  (R)-pantothenate + ATP = (R)-4'-phosphopantothenate + ADP + H(+) [RHEA:16373]
  Location: Cytoplasm
  Evidence for the pathway: by sequence model
Step 1 of 5: Type III pantothenate kinase, gene coaX (MXAN_4151), UniProt Q1D4U7, EC 2.7.1.33
  (R)-pantothenate + ATP = (R)-4'-phosphopantothenate + ADP + H(+) [RHEA:16373]
  Cofactors: NH4(+), K(+)
  Location: Cytoplasm
  Evidence for the pathway: by sequence model

Pathway: coenzyme A biosynthesis (cofactor biosynthesis) in Myxococcus xanthus (strain DK1622).
